vanadyl sulfate
Mus musculus, Comparative Toxicogenomics Database, MeSH C034028

Vanadyl sulfate results in increased expression of mRNA:
- Il1r1, Il1r2 (PMID 16217019)

Interactions in context:
- NL-71-101 inhibits the reaction [vanadyl sulfate results in increased expression of ADIPOQ protein] (PMID 16524741)
- vanadyl sulfate results in increased expression of and results in increased secretion of ADIPOQ protein (PMID 16524741)
- vanadyl sulfate affects the reaction [Lipopolysaccharides results in increased expression of IL1B protein] (PMID 16217019)
- vanadyl sulfate affects the reaction [Lipopolysaccharides results in increased expression of IL6 protein] (PMID 16217019)
